# GPI
Type: protein
Organism: Homo sapiens
Identifier: P06744
Protein name: Glucose-6-phosphate isomerase

Curated causal relations that act on it:
PPM1D (Protein phosphatase 1D) down-regulates the activity of GPI by dephosphorylation.
  Evidence (PMID 28185954; Homo sapiens): The WIP1 mediated inhibition of NLK activity markedly decreased the phosphorylation of lymphoid enhancer binding factor 1 (LEF1), enhancing its interaction with beta-catenin. Wip1 directly dephosphorylates NLK and increases Wnt activity during germ cell development.

CSNK2A1 (Casein kinase II subunit alpha) down-regulates the activity of GPI by phosphorylation at Ser185 (GPRVWYVsNIDGTHI).
  Evidence (PMID 15637053; Homo sapiens, fibrosarcoma cell): It is known that human PGI/AMF is phosphorylated at Ser(185) by protein kinase CK2 (CK2)   These results demonstrate that phosphorylation affects the allosteric kinetic properties of the enzyme, resulting in a less active form of PGI, whereas non-phosphorylated protein species retain cytokine activity.

AMFR (E3 ubiquitin-protein ligase AMFR) destabilizes GPI by polyubiquitination.
  Evidence (PMID 24810856; Homo sapiens, HEK-293 cell): Gp78 is a ubiquitin ligase that plays a vital role in endoplasmic reticulum (ER)-associated degradation (ERAD). Here we report that autocrine motility factor (AMF), also known as phosphoglucose isomerase (PGI), is a novel substrate of gp78. We show that polyubiquitylation of AMF requires cooperative interaction between gp78 and the ubiquitin ligase TRIM25 (tripartite motif-containing protein 25). While TRIM25 mediates the initial round of ubiquitylation, gp78 catalyzes polyubiquitylation of AMF.

TRIM25 (E3 ubiquitin/ISG15 ligase TRIM25) destabilizes GPI by ubiquitination.
  Evidence (PMID 24810856; Homo sapiens, HEK-293 cell): Gp78 is a ubiquitin ligase that plays a vital role in endoplasmic reticulum (ER)-associated degradation (ERAD). Here we report that autocrine motility factor (AMF), also known as phosphoglucose isomerase (PGI), is a novel substrate of gp78. We show that polyubiquitylation of AMF requires cooperative interaction between gp78 and the ubiquitin ligase TRIM25 (tripartite motif-containing protein 25). While TRIM25 mediates the initial round of ubiquitylation, gp78 catalyzes polyubiquitylation of AMF.